Glycerophospholipid metabolism in Streptococcus pyogenes serotype M6 (strain ATCC BAA-946 / MGAS10394)

Class: Membrane lipid metabolism

Member: Glycerol-3-phosphate dehydrogenase [NAD(P)+], gene gpsA (M6_Spy0225), UniProt Q5XE03, EC 1.1.1.94
  dihydroxyacetone phosphate + NADH + H(+) => sn-glycerol 3-phosphate + NAD(+) [RHEA:11092]
  dihydroxyacetone phosphate + NADPH + H(+) => sn-glycerol 3-phosphate + NADP(+) [RHEA:11096]
  Location: Cytoplasm
  Evidence for the pathway: by sequence model
